LINC01122 (Homo sapiens): relations recorded in Comparative Toxicogenomics Database

LINC01122 is affected by aflatoxin B1 [PMID 30157460]; benzo[a]pyrene [PMID 30157460]; sodium arsenite [PMID 34032870].